MCM8-ORC2-CDC6 complex

Organism: Homo sapiens

Subunits:
Cell division control protein 6 homolog (CDC6, UniProt Q99741). Involved in the initiation of DNA replication. Also participates in checkpoint controls that ensure DNA replication is completed before mitosis is initiated.
DNA helicase MCM8 (MCM8, UniProt Q9UJA3), EC 3.6.4.12. Component of the MCM8-MCM9 complex, a complex involved in homologous recombination repair following DNA interstrand cross-links and plays a key role during gametogenesis. The MCM8-MCM9 complex probably acts as a hexameric helicase downstream of the Fanconi anemia proteins BRCA2 and RAD51 and is required to process aberrant forks into homologous recombination substrates and to orchestrate homologous recombination with resection, fork stabilization and fork restart. May also play a non-essential for DNA replication: may be involved in the activation of the prereplicative complex (pre-RC) during G(1) phase by recruiting CDC6 to the origin recognition complex (ORC). Binds chromatin throughout the cell cycle.
Origin recognition complex subunit 2 (ORC2, UniProt Q13416). Component of the origin recognition complex (ORC) that binds origins of replication. DNA-binding is ATP-dependent. The specific DNA sequences that define origins of replication have not been identified yet. ORC is required to assemble the pre-replication complex necessary to initiate DNA replication. Binds histone H3 and H4 trimethylation marks H3K9me3, H3K20me3 and H4K27me3. Stabilizes LRWD1, by protecting it from ubiquitin-mediated proteasomal degradation. Also stabilizes ORC3.